MNXR109875: pyridoxine 5'-phosphate synthase

Reaction: 3-amino-2-oxopropyl phosphate + 1-deoxy-D-xylulose 5-phosphate = H(+) + pyridoxine 5'-phosphate + phosphate + 2 H2O
Mass and charge balanced.
Compounds:
- 3-amino-2-oxopropyl phosphate (MNXM1213; chebi:57279), C3H7NO5P, charge -1, SMILES [NH3+]CC(=O)COP(=O)([O-])[O-]
- 1-deoxy-D-xylulose 5-phosphate (MNXM622; chebi:57792), C5H9O7P, charge -2, SMILES CC(=O)[C@@H](O)[C@H](O)COP(=O)([O-])[O-]
- H(+) (MNXM1; mnx:PROTON), H, charge 1, SMILES [H+]
- pyridoxine 5'-phosphate (MNXM454; chebi:58589), C8H10NO6P, charge -2, SMILES CC1=C(O)C(CO)=C(COP(=O)([O-])[O-])C=N1
- phosphate (MNXM9; chebi:43474), HO4P, charge -2, SMILES [H]OP(=O)([O-])[O-]
- H2O (WATER; mnx:WATER), H2O, charge 0, SMILES [H]O[H]
EC numbers: 2.6.99.2 (pyridoxine 5'-phosphate synthase)

The same reaction in each source database:
- KEGG R05838 (pyridoxine 5'-phosphate synthase): 3-Amino-2-oxopropyl phosphate + 1-Deoxy-D-xylulose 5-phosphate <=> Pyridoxine phosphate + Orthophosphate + 2 H2O
- MetaCyc PDXJ-RXN: 1-deoxy-D-xylulose 5-phosphate + 3-amino-1-hydroxyacetone 1-phosphate => H+ + pyridoxine 5'-phosphate + phosphate + 2 H2O
- Rhea 15265: 3-amino-2-oxopropyl phosphate + 1-deoxy-D-xylulose 5-phosphate = pyridoxine 5'-phosphate + phosphate + 2 H2O + H(+)
- ModelSEED rxn04070 (pyridoxine 5'-phosphate synthase; 1-deoxy-D-xylulose-5-phosphate:3-amino-2-oxopropyl phosphate 3-amino-2-oxopropyltransferase (phosphate-hydrolysing, cyclizing); PNP synthase; PdxJ; R05838; pyridoxine 5-phosphate phospho lyase): 1-deoxy-D-xylulose5-phosphate + 3-Amino-2-oxopropyl phosphate = 2 H2O + Phosphate + H+ + Pyridoxine phosphate
- VMH PDX5PSYN: 3-Amino-2-oxopropyl phosphate + 1-deoxy-D-xylulose 5-phosphate => h + 2 Water + hydrogenphosphate + Pyridoxine 5-phosphate
